HTCS_Ara-1 regulon
Bacteroides thetaiotaomicron VPI-5482, RegPrecise 3

Biological process: Arabinan utilization
Effector: Arabinan
Regulator family: [Other]
Regulator locus tag: BT0366
Regulog: HTCS_Ara-1 - Bacteroidaceae
Regulator type: Transcription factor
Regulation mode: activator
Size: 9 genes in 2 operons
Method: comparative genomics reconstruction; positions are relative to the first gene's start codon

Regulated operons:
- lamG-susC_Ara-1-susD-Ara-1-susC_Ara-2-susD_Ara-2-abn1. Site: TATCCACCTCGAAAATTCATTTGTCCACCT at -136 (score 7.6). Genes: lamG (BT0365): Concanavalin A-like lectins/glucanases superfamily; susC_Ara-1 (BT0364): TonB-dependent outer membrane transporter of arabinan oligosaccharides; susD-Ara-1 (BT0363): Outer membrane polysaccharide binding protein for arabinan oligosaccharides; susC_Ara-2 (BT0362): TonB-dependent outer membrane transporter of arabinan oligosaccharides; susD_Ara-2 (BT0361): Outer membrane polysaccharide binding protein for arabinan oligosaccharides; abn1 (BT0360): Arabinan endo-1,5-alpha-L-arabinosidase.
- abn2-abf2-GH43. Site: TGTCCACCAATCGTGTTCGTATGTCCACCT at -69 (score 7). Genes: abn2 (BT0367): Arabinan endo-1,5-alpha-L-arabinosidase; abf2 (BT0368): Alpha-N-arabinofuranosidase (EC 3.2.1.55); GH43 (BT0369): Hypothetical glycoside hydrolase, family 43, similar to arabinosidase.
